Pathway figure: Using MbtH-like proteins to alter substrate profile of a nonribosomal peptide adenylation enzyme
Paper: PMC6439349
